Curated chemical-gene interactions, Comparative Toxicogenomics Database
Organism: Mus musculus

The compound results in decreased activity of protein:
- Maoa (PMID 23943324)

Compound: Moclobemide (MeSH D020912)
